# Tolcapone (JAN/USP/INN)
KEGG drug D00786
Also called: Tasmar (TN)

[Properties]
  Formula: C14H11NO5
  Exact mass: 273.0637
  Mol weight: 273.24

[Efficacy]
  Antiparkinsonian, COMT inhibitor

[Diseases]
  Idiopathic Parkinson disease
  Parkinson disease

[Targets]
  COMT

[Pathways of the targets]
  Dopaminergic synapse (hsa04728)

[Interactions]
  Enzyme inhibition: COMT

[Class]
  Neuropsychiatric agent
  DG01497  Catechol O-methyltransferase inhibitor
  DG01967  Antiparkinson agent
  DG02909  COMT inhibitor

[Classification]
  Anatomical Therapeutic Chemical (ATC) classification > N NERVOUS SYSTEM > N04 ANTI-PARKINSON DRUGS > N04B DOPAMINERGIC AGENTS > N04BX Other dopaminergic agents > N04BX01 Tolcapone
  USP drug classification > Antiparkinson Agents > Antiparkinson Agents, Other > Tolcapone
  Drug groups > Neuropsychiatric agent > DG01497  Catechol O-methyltransferase inhibitor
  Drug groups > Neuropsychiatric agent > DG01967  Antiparkinson agent > DG02909  COMT inhibitor
  Drug classes > Neuropsychiatric agent > DG01967  Antiparkinson agent
  Target-based classification of drugs > Enzymes > Transferases (EC2) > Methyltransferases > COMT
  New drug approvals in Europe [br08329.html] > European public assessment reports (EPAR) authorised medicine
  Drug metabolizing enzymes and transporters [br08309.html] > Drug metabolizing enzymes

[Comment]
  Nitrocatechols
  Same as: C07949
  ATC code: N04BX01
  Product: D00786<US>

[Cross-references]
  CAS: 134308-13-7
  PubChem: 7847851
  ChEBI: 63630
  PDB-CCD: TCW[PDBj]
  LigandBox: D00786
  J-GLOBAL: J459.846F
